Reaction: H2O + 2-Arachidonoylglycerol <-> Glycerol + Arachidonate (SABIO-RK)
MetaNetX Reaction: MNXR172736

Homo sapiens: acylglycerol lipase (EC 3.1.1.23), MGLL (Q99685). Source: Discovery of boronic acids as novel and potent inhibitors of fatty acid amide hydrolase (PMID 18983140).
  H2O + 2-Arachidonoylglycerol => Glycerol + Arachidonate; inhibited by 3-(Trifluoromethyl)phenylboronic acid
  H2O + 2-Arachidonoylglycerol => Glycerol + Arachidonate; inhibited by Biphenyl-3-boronic acid
  H2O + 2-Arachidonoylglycerol => Arachidonate + Glycerol; inhibited by (4-Trifluoromethylphenyl)boronic acid
  2-Arachidonoylglycerol + H2O => Arachidonate + Glycerol; inhibited by 4-Biphenylboronic acid
  H2O + 2-Arachidonoylglycerol => Glycerol + Arachidonate; inhibited by 4-Nonylphenylboronic acid
  H2O + 2-Arachidonoylglycerol => Arachidonate + Glycerol; inhibited by 1-Benzothiophen-2-ylboronic acid
  H2O + 2-Arachidonoylglycerol => Arachidonate + Glycerol; inhibited by 1-Benzofuran-2-ylboronic acid
  2-Arachidonoylglycerol + H2O => Glycerol + Arachidonate; inhibited by [(E)-2-(4-Biphenylyl)vinyl]boronic acid